Lrrk1 (MGI:MGI:2142227)
GO-CAM causal activity model. Organism: Mus musculus.

Annotated activities:
- Lrrk1 acts causally upstream of or within positive regulation of intracellular signal transduction (occurs in osteoclast) [genetic interaction: PMID 23526378]
- Lrrk1 acts causally upstream of or within negative regulation of peptidyl-tyrosine phosphorylation (occurs in osteoclast) [mutant phenotype: PMID 23526378]
- Lrrk1 acts causally upstream of or within bone resorption [mutant phenotype: PMID 23526378]
- Lrrk1 acts causally upstream of or within osteoclast development [genetic interaction: PMID 23526378]
- Lrrk1 acts causally upstream of or within positive regulation of peptidyl-tyrosine phosphorylation (occurs in osteoclast) [mutant phenotype: PMID 23526378]
- Lrrk1 has protein binding; input Csk [physical interaction: PMID 23526378]